Organism: Streptomyces coelicolor (strain ATCC BAA-471 / A3(2) / M145)

Sub-pathway: AMP from IMP
Step 1 of 2: Adenylosuccinate synthetase, gene purA (SCO3629), UniProt Q9X8P6, EC 6.3.4.4
  IMP + L-aspartate + GTP = N(6)-(1,2-dicarboxyethyl)-AMP + GDP + phosphate + 2 H(+) [RHEA:15753]
  Cofactors: Mg(2+)
  Location: Cytoplasm
  Evidence for the pathway: by sequence model

Pathway: AMP biosynthesis via de novo pathway (purine metabolism) in Streptomyces coelicolor (strain ATCC BAA-471 / A3(2) / M145).
